Tricarboxylic acid cycle in Antarctic bacterium DS2-3R

Class: Carbohydrate metabolism

Sub-pathway: isocitrate from oxaloacetate
Step 1 of 2: 2-methylcitrate synthase, gene gltA, UniProt O34002, EC 2.3.3.5, 2.3.3.16
  propanoyl-CoA + oxaloacetate + H2O = (2S,3S)-2-methylcitrate + CoA + H(+) [RHEA:23780] PMID:9579066
  oxaloacetate + acetyl-CoA + H2O = citrate + CoA + H(+) [RHEA:16845] PMID:9310359, PMID:9579066
  Function: Involved in the catabolism of short chain fatty acids (SCFA) via the tricarboxylic acid (TCA)(acetyl degradation route) and via the 2-methylcitrate cycle I (propionate degradation route). Catalyzes the Claisen condensation of propionyl-CoA and oxaloacetate (OAA) to yield 2-methylcitrate (2-MC) and CoA. Also catalyzes the condensation of oxaloacetate with acetyl-CoA but with a lower specificity.
  Evidence for the pathway: curator inference (PMID:9579066)
